Caption: E. coli's single-cell response to the sugars l-arabinose and d-xylose. (A) A population of E. coli cells exposed to intermediate amounts of both sugars diverges into four subpopulations: uninduced cells, cells with the l-arabinose utilization pathway induced, cells with the d-xylose utilization pathway induced, and cells with both pathways induced. The fraction of each subpopulation depends on the concentrations of l-arabinose and d-xylose. (B) The two utilization pathways repress each other. In the presence of l-arabinose, AraC represses the expression of the d-xylose catabolic genes. In the presence of d-xylose, XylR represses the expression of araC.
Paper: Rethinking the Hierarchy of Sugar Utilization in Bacteria. Chase L. Beisel, et al. J Bacteriol. 2016 Feb 1;198(3):374-376. PMC4719460, FIG 1
Pathway figure: Rethinking the Hierarchy of Sugar Utilization in Bacteria
